Cavemovirus coat protein / movement protein
KEGG ortholog K27011
Symbol: gp1
